Organism: Homo sapiens

Ligands in cell-cell communication lists:
1. HLA-A (HLA class I histocompatibility antigen, A alpha chain): listed by CellTalkDB, Cellinker (via LIANA), ConnectomeDB2025, ICELLNET (via LIANA), ICELLNET v2, LIANA consensus, LRdb, NicheNet v1, NicheNet v2, OmniPath ligrecextra, Ramilowski 2015, connectomeDB2020, iTALK; Checkpoint: KIR; plasma membrane ligand; literature supported; stimulation; PMID 25480565, 15719024, 8617928, 8760804, 24018270, 25033772
2. HLA-F (HLA class I histocompatibility antigen, alpha chain F): listed by CellChatDB (via LIANA), CellChatDB v2, CellPhoneDB (via LIANA), CellPhoneDB v5, Cellinker (via LIANA), ConnectomeDB2025, ICELLNET v2, LIANA consensus, LRdb, NicheNet v2, OmniPath ligrecextra, connectomeDB2020; MHC-I signalling; cell-cell contact; Signaling by HLA; ligand-receptor; Checkpoint: KIR; plasma membrane ligand; stimulation; PMID 28484462, 27455421, 24018270
3. HLA-B (HLA class I histocompatibility antigen, B alpha chain): listed by CellChatDB (via LIANA), CellChatDB v2, CellPhoneDB (via LIANA), CellPhoneDB v5, CellTalkDB, Cellinker (via LIANA), ConnectomeDB2025, ICELLNET v2, LIANA consensus, NicheNet v2, connectomeDB2020; MHC-I signalling; cell-cell contact; Signaling by HLA; ligand-receptor; Checkpoint: KIR; plasma membrane ligand; PMID 28484462, 23440420, 23804219, 17407096, 23857132
4. TAFA2 (Chemokine-like protein TAFA-2): listed by ConnectomeDB2025, ICELLNET v2; HLA recognition: KIR; PMID 36178190
5. IGSF8 (Immunoglobulin superfamily member 8): listed by ConnectomeDB2025; PMID 38657602

Receptor: KIR3DL2
Protein name: Killer cell immunoglobulin-like receptor 3DL2